Organism: Aquifex aeolicus (strain VF5)

Sub-pathway: 1-deoxy-D-xylulose 5-phosphate from D-glyceraldehyde 3-phosphate and pyruvate
Step 1 of 1: 1-deoxy-D-xylulose-5-phosphate synthase, gene dxs (aq_881), UniProt O67036, EC 2.2.1.7
  D-glyceraldehyde 3-phosphate + pyruvate + H(+) = 1-deoxy-D-xylulose 5-phosphate + CO2 [RHEA:12605]
  Cofactors: Mg(2+), thiamine diphosphate
  Function: Catalyzes the acyloin condensation reaction between C atoms 2 and 3 of pyruvate and glyceraldehyde 3-phosphate to yield 1-deoxy-D-xylulose-5-phosphate (DXP).
  Evidence for the pathway: by sequence model

Pathway: 1-deoxy-D-xylulose 5-phosphate biosynthesis (metabolic intermediate biosynthesis) in Aquifex aeolicus (strain VF5).
